Drug: Denintuzumab mafodotin (USAN/INN)
KEGG drug D11232

## Properties
  Type: Antibody-drug conjugate

## Efficacy
  Antineoplastic

## Targets
  CD19
  TUBB

## Pathways of the targets
  Hematopoietic cell lineage (hsa04640)
  B cell receptor signaling pathway (hsa04662)

## Classification
  Target-based classification of drugs > Cell surface molecules and ligands > Other cell surface molecules > CD molecules > CD19
  Target-based classification of drugs > Not elsewhere classified > Cellular process > Cytoskeleton > TUBB

## Comment
  Treatment of B-cell malignancies

## Cross-references
  CAS: 1399672-02-6
  PubChem: 384585210
